Pathway figure: Canonical and non-canonical TGFB signaling pathway (By Figdraw)
Paper: TGF-β in hematologic malignancies: molecular functions and clinical applications. Ruiyang Li, et al. Front Immunol. 2026 Feb 26;17(NA). PMC12979174, F1
Possible Homo sapiens genes, matched automatically to the figure's text: SMAD7, SMAD2, SMAD3, SMAD4, STAT1, RHO, SMAD1, SMAD5

Caption: Canonical and non-canonical TGF-β signaling pathway (By Figdraw). In the TGF-β signaling system, the canonical Smad-dependent pathway is the core. Upon binding of TGF-β ligands to type II receptors (TβR-II), TβR-II recruits and phosphorylates type I receptors (TβR-I). Activated TβR-I subsequently phosphorylates receptor-regulated Smads (Smad2/3). Phosphorylated R-Smads form a complex with the common mediator Smad4, translocate into the nucleus, and bind to CAGA Box-containing promoters of target genes to regulate transcription. Non-canonical pathways include Rho, JNK1/2, NF-κB, ERK1/2, STAT1, and Smad1/5/8. In the Bone Morphogenetic Protein (BMP) signaling pathway, BMP ligands bind to type I/II serine/threonine kinase receptors, activating R-Smads (Smad1/5/8). These activated R-Smads then form a complex with Smad4 to regulate target gene transcription
